Text mining of the figure suggests these Homo sapiens genes: VWF, CAT, CDH5

Caption: Endothelial theory. Similar to platelets invading pathogens bind either directly or indirectly to the vascular endothelium. Binding results in endothelial cell activation that results in apoptosis. Although the pathway to apoptosis has not yet been defined apoptosis leads to endothelial cell shrinkage and loss of barrier integrity leading to increased vascular permeability and shock. Separation of endothelial cells allows for pathogens to escape the bloodstream and infect major organs which eventually leads to multi organ failure. Endothelial cell activation also leads to granule secretion which deposits vonwillebrand factor on the surface of the endothelial cells. This encourages platelet rolling, activation and aggregate formation. In addition, bacteria also roll on the deposited vonwillebrand factor eventually coming to a halt and firmly adhering. Passing platelets bind to the immobilized bacteria on the endothelial cells which leads to inappropriate thrombus formation and exacerbation of the dysregulation.
Paper: Early Host Interactions That Drive the Dysregulated Response in Sepsis. Steven W. Kerrigan, et al. Front Immunol. 2019;10:1748. PMC6691039, Figure 2
Pathway figure: Endothelial theory
